MNXR142768: Sink needed to allow 4-hydroxy-5-methyl-3(2H)-furanone to leave system

Reaction: 4-hydroxy-5-methyl-3-furanone [side 1] = 4-hydroxy-5-methyl-3-furanone [side 2]
Mass and charge balanced. Transport between compartments.
Compounds:
- 4-hydroxy-5-methyl-3-furanone (MNXM1370623; chebi:74456), C5H6O3, charge 0, SMILES CC1=C(O)C(=O)CO1

The same reaction in each source database:
- BiGG DM_hmfurn_c (Sink needed to allow 4-hydroxy-5-methyl-3(2H)-furanone to leave system): 4-hydroxy-5-methyl-3(2H)-furanone [model boundary] = 4-hydroxy-5-methyl-3(2H)-furanone [cytosol]
